enkurin
KEGG ortholog K25647
Symbol: ENKUR

[Functional classification]
* KEGG Orthology (KO) > Brite Hierarchies > Protein families: signaling and cellular processes > Cilium and associated proteins
* Cilium and associated proteins > Motile cilia and associated proteins > Sperm associated proteins

[Genes in model organisms]
* Homo sapiens (human): ENKUR
* Mus musculus (house mouse): Enkur
* Drosophila melanogaster (fruit fly): CG16984
* Rattus norvegicus (rat): Enkur
* Danio rerio (zebrafish): enkur

[References]
* Sutton KA et al. Enkurin is a novel calmodulin and TRPC channel binding protein in sperm. Dev Biol 274:426-35 (2004) doi:10.1016/j.ydbio.2004.07.031
